One subsystem of OptFlux repository model iOG654, a genome-scale metabolic model of Natronomonas pharaonis: 1 reaction.
The model file names no subsystems; reactions are grouped by the subsystem or pathway that their identifiers have in BiGG, VMH, KEGG or MetaCyc, so a group may be only a fragment of its pathway.

reaction | equation | compartment | EC | gene rule | PMID
(3S)-Citryl-CoA oxaloacetate-lyase | Acetyl-CoA + Oxaloacetate → (3S)-Citryl-CoA | intracellular | - | - | -

Subsystem: Carbon fixation pathways in prokaryotes